Trim21 (MGI:MGI:106657)
Organism: Mus musculus
Type: Gene Ontology causal activity model

Other statements:
- Trim21 (located in cytoplasm) [PMID 11331580]